Compound: Chivosazole D
KEGG compound C15731

Properties:
* Formula: C47H67NO12
* Exact mass: 837.4663
* Mol weight: 838.0344
* Sequence: 0 Mak  1 Mak  2 Mtk  3 Mtd  4 Mad  5 Mad  6 Mak  7 Mak  8 Mtn 9 Ser  10 Mad  11 Mak  12 Mtd  13 Mtd  14 Mad  15 Mad  16 Man
* Type: PKNRP
* Organism: Polyangium cellulosum
* Gene: 0-3 chiB [UP:Q2N3T1]; 4-8 chiC [UP:Q2N3T0]; 9-10 chiD [UP:Q2N3S9]; 11-13 chiE [UP:Q2N3S8]; 14-16 chiF [UP:Q2N3S7]

Cross-references:
* PubChem: 47205057
* ChEBI: 80060
* NIKKAJI: J873.539E
